Genistein (part 6 of 6)
Homo sapiens, Comparative Toxicogenomics Database, MeSH D019833

- [Genistein results in decreased cellular response to reactive oxygen species] which results in decreased expression of MMP9 mRNA, in Human Umbilical Vein Endothelial Cells, Cell Line (PMID 22683914)
- [Genistein results in decreased cellular response to reactive oxygen species] which results in decreased expression of SELE mRNA, in Human Umbilical Vein Endothelial Cells, Cell Line (PMID 22683914)
- [Genistein results in decreased cellular response to reactive oxygen species] which results in decreased expression of VCAM1 mRNA, in Human Umbilical Vein Endothelial Cells, Cell Line (PMID 22683914)
- [Genistein results in decreased cellular response to reactive oxygen species] which results in decreased positive regulation of NF-kappaB transcription factor activity, in Human Umbilical Vein Endothelial Cells, Cell Line (PMID 22683914)
- [Genistein results in decreased cellular response to reactive oxygen species] which results in decreased positive regulation of NIK/NF-kappaB signaling, in Human Umbilical Vein Endothelial Cells, Cell Line (PMID 22683914)
- [[Genistein results in decreased cellular response to reactive oxygen species] which results in decreased positive regulation of NIK/NF-kappaB signaling] which affects the localization of RELA protein, in Human Umbilical Vein Endothelial Cells, Cell Line (PMID 22683914)
- [Genistein results in decreased cellular response to reactive oxygen species] which results in decreased positive regulation of p38MAPK cascade, in Human Umbilical Vein Endothelial Cells, Cell Line (PMID 22683914)
- Genistein results in increased DNA methylation, in Vagina, Epithelial Cells (PMID 27539829)
- Genistein results in increased DNA-methyltransferase activity, in MCF-7 Cells (PMID 30684530)
- sulforaphane inhibits the reaction [Genistein results in increased DNA-methyltransferase activity], in MCF-7 Cells (PMID 30684530)
- Genistein results in increased estrogen catabolic process, in MCF-7 Cells (PMID 28985473)
- [Genistein results in increased estrogen catabolic process] which results in increased chemical synthesis of 4-hydroxyestrone-4-methyl ether, in MCF-7 Cells (PMID 28985473)
- Genistein results in increased fat cell differentiation, in Adipose Tissue, Mesenchymal Stem Cells (PMID 30920877)
- [[Genistein co-treated with ASRGL1 protein] affects mitotic cell cycle process] which results in decreased G0 to G1 transition, in HL-60 Cells (PMID 33347704)
- [Genistein affects mitotic cell cycle process] which results in increased G2/M transition of mitotic cell cycle, in HL-60 Cells (PMID 33347704)
- [[Genistein co-treated with ASRGL1 protein] affects mitotic cell cycle process] which results in increased G2/M transition of mitotic cell cycle, in HL-60 Cells (PMID 33347704)
- Genistein inhibits the reaction [malondialdehyde-low density lipoprotein, human affects glutathione metabolic process], in Human Umbilical Vein Endothelial Cells, Cells, Cultured (PMID 28688900)
- Genistein inhibits the reaction [[malondialdehyde-low density lipoprotein, human affects glutathione metabolic process] which results in decreased abundance of Glutathione], in Human Umbilical Vein Endothelial Cells, Cells, Cultured (PMID 28688900)
- MIR34A mRNA inhibits the reaction [Genistein inhibits the reaction [malondialdehyde-low density lipoprotein, human affects glutathione metabolic process]], in Human Umbilical Vein Endothelial Cells, Cells, Cultured (PMID 28688900)
- MIR34A mRNA inhibits the reaction [Genistein inhibits the reaction [[malondialdehyde-low density lipoprotein, human affects glutathione metabolic process] which results in decreased abundance of Glutathione]], in Human Umbilical Vein Endothelial Cells, Cells, Cultured (PMID 28688900)
- SIRT1 protein promotes the reaction [Genistein inhibits the reaction [malondialdehyde-low density lipoprotein, human affects glutathione metabolic process]], in Human Umbilical Vein Endothelial Cells, Cells, Cultured (PMID 28688900)
- SIRT1 protein promotes the reaction [Genistein inhibits the reaction [[malondialdehyde-low density lipoprotein, human affects glutathione metabolic process] which results in decreased abundance of Glutathione]], in Human Umbilical Vein Endothelial Cells, Cells, Cultured (PMID 28688900)
- Genistein results in decreased histone acetyltransferase activity, in MCF-7 Cells (PMID 30684530)
- [sulforaphane co-treated with Genistein] results in decreased histone acetyltransferase activity, in MCF-7 Cells (PMID 30684530)
- Genistein results in increased histone deacetylase activity, in MCF-7 Cells (PMID 30684530)
- sulforaphane inhibits the reaction [Genistein results in increased histone deacetylase activity], in MCF-7 Cells (PMID 30684530)
- anacardic acid inhibits the reaction [Genistein promotes the reaction [trichostatin A results in increased histone H3 acetylation]], in Lung, Cell Line, Tumor (PMID 26768552)
- Genistein promotes the reaction [trichostatin A results in increased histone H3 acetylation], in Lung, Cell Line, Tumor (PMID 26768552)
- Genistein results in increased histone H3 acetylation, in Lung, Cell Line, Tumor (PMID 26768552)
- Genistein results in decreased histone H3-K4 acetylation, in MCF-7 Cells (PMID 30684530)
- sulforaphane inhibits the reaction [Genistein results in decreased histone H3-K4 acetylation], in MCF-7 Cells (PMID 30684530)
- Genistein results in decreased histone H3-K9 acetylation, in MCF-7 Cells (PMID 30684530)
- sulforaphane inhibits the reaction [Genistein results in decreased histone H3-K9 acetylation], in MCF-7 Cells (PMID 30684530)
- [[Genistein co-treated with sulforaphane] results in increased negative regulation of transferase activity] which results in decreased histone methyltransferase activity, in Mammary Glands, Human, Cell Line, Tumor (PMID 29899271)
- [bisphenol A co-treated with Genistein] results in increased intracellular estrogen receptor signaling pathway, in HeLa Cells (PMID 24284790)
- Genistein results in increased intracellular estrogen receptor signaling pathway, in MCF-7 Cells (PMID 36513145)
- Genistein inhibits the reaction [malondialdehyde-low density lipoprotein, human results in increased lipid oxidation], in Human Umbilical Vein Endothelial Cells, Cells, Cultured (PMID 28688900)
- Genistein inhibits the reaction [[malondialdehyde-low density lipoprotein, human results in increased lipid oxidation] which affects the localization of FOXO3 protein], in Human Umbilical Vein Endothelial Cells, Cells, Cultured (PMID 28688900)
- Genistein inhibits the reaction [[malondialdehyde-low density lipoprotein, human results in increased lipid oxidation] which results in increased abundance of Malondialdehyde], in Human Umbilical Vein Endothelial Cells, Cells, Cultured (PMID 28688900)
- MIR34A mRNA inhibits the reaction [Genistein inhibits the reaction [malondialdehyde-low density lipoprotein, human results in increased lipid oxidation]], in Human Umbilical Vein Endothelial Cells, Cells, Cultured (PMID 28688900)
- MIR34A mRNA inhibits the reaction [Genistein inhibits the reaction [[malondialdehyde-low density lipoprotein, human results in increased lipid oxidation] which affects the localization of FOXO3 protein]], in Human Umbilical Vein Endothelial Cells, Cells, Cultured (PMID 28688900)
- MIR34A mRNA inhibits the reaction [Genistein inhibits the reaction [[malondialdehyde-low density lipoprotein, human results in increased lipid oxidation] which results in increased abundance of Malondialdehyde]], in Human Umbilical Vein Endothelial Cells, Cells, Cultured (PMID 28688900)
- SIRT1 protein promotes the reaction [Genistein inhibits the reaction [malondialdehyde-low density lipoprotein, human results in increased lipid oxidation]], in Human Umbilical Vein Endothelial Cells, Cells, Cultured (PMID 28688900)
- SIRT1 protein promotes the reaction [Genistein inhibits the reaction [[malondialdehyde-low density lipoprotein, human results in increased lipid oxidation] which affects the localization of FOXO3 protein]], in Human Umbilical Vein Endothelial Cells, Cells, Cultured (PMID 28688900)
- SIRT1 protein promotes the reaction [Genistein inhibits the reaction [[malondialdehyde-low density lipoprotein, human results in increased lipid oxidation] which results in increased abundance of Malondialdehyde]], in Human Umbilical Vein Endothelial Cells, Cells, Cultured (PMID 28688900)
- Genistein inhibits the reaction [Nicotine results in increased MAPK cascade], in Lung, Cell Line, Tumor (PMID 9371707)
- Genistein affects mitotic cell cycle process, in HL-60 Cells (PMID 33347704)
- [Genistein co-treated with ASRGL1 protein] affects mitotic cell cycle process, in HL-60 Cells (PMID 33347704)
- Genistein inhibits the reaction [APP protein alternative form promotes the reaction [Carbachol results in increased monoatomic ion transport]], in Cell Line, Tumor (PMID 18651719)
- Genistein affects negative regulation of cell population proliferation, in Uterus, Cell Line, Tumor (PMID 22228119)
- Genistein promotes the reaction [sulforaphane results in increased negative regulation of cell population proliferation], in Mammary Glands, Human, Cell Line, Tumor (PMID 29899271)
- Genistein results in increased negative regulation of cell population proliferation, in Mammary Glands, Human, Cell Line, Tumor (PMID 29899271)
- INHBA protein inhibits the reaction [Genistein affects negative regulation of cell population proliferation], in Uterus, Cell Line, Tumor (PMID 22228119)
- sulforaphane promotes the reaction [Genistein results in increased negative regulation of cell population proliferation], in Mammary Glands, Human, Cell Line, Tumor (PMID 29899271)
- Genistein inhibits the reaction [malondialdehyde-low density lipoprotein, human results in increased negative regulation of glutathione peroxidase activity], in Human Umbilical Vein Endothelial Cells, Cells, Cultured (PMID 28688900)
- MIR34A mRNA inhibits the reaction [Genistein inhibits the reaction [malondialdehyde-low density lipoprotein, human results in increased negative regulation of glutathione peroxidase activity]], in Human Umbilical Vein Endothelial Cells, Cells, Cultured (PMID 28688900)
- SIRT1 protein promotes the reaction [Genistein inhibits the reaction [malondialdehyde-low density lipoprotein, human results in increased negative regulation of glutathione peroxidase activity]], in Human Umbilical Vein Endothelial Cells, Cells, Cultured (PMID 28688900)
- [Genistein co-treated with sulforaphane] results in increased negative regulation of histone deacetylase activity, in Mammary Glands, Human, Cell Line, Tumor (PMID 29899271)
- Genistein affects negative regulation of I-kappaB kinase/NF-kappaB signaling, in MCF-7 Cells (PMID 23452621)
- [Genistein co-treated with sulforaphane] results in increased negative regulation of mitotic cell cycle phase transition, in Mammary Glands, Human, Cell Line, Tumor (PMID 29899271)
- Genistein affects negative regulation of NF-kappaB transcription factor activity, in MCF-7 Cells (PMID 23452621)
- Genistein inhibits the reaction [malondialdehyde-low density lipoprotein, human results in increased negative regulation of superoxide dismutase activity], in Human Umbilical Vein Endothelial Cells, Cells, Cultured (PMID 28688900)
- MIR34A mRNA inhibits the reaction [Genistein inhibits the reaction [malondialdehyde-low density lipoprotein, human results in increased negative regulation of superoxide dismutase activity]], in Human Umbilical Vein Endothelial Cells, Cells, Cultured (PMID 28688900)
- SIRT1 protein promotes the reaction [Genistein inhibits the reaction [malondialdehyde-low density lipoprotein, human results in increased negative regulation of superoxide dismutase activity]], in Human Umbilical Vein Endothelial Cells, Cells, Cultured (PMID 28688900)
- [Genistein co-treated with sulforaphane] results in increased negative regulation of transferase activity, in Mammary Glands, Human, Cell Line, Tumor (PMID 29899271)
- Genistein inhibits the reaction [CGA protein results in increased oocyte maturation], in Oocytes (PMID 30266436)
- Genistein inhibits the reaction [alanyl-tyrosyl-prolyl-glycyl-lysyl-phenylalanine results in increased platelet aggregation], in Blood (PMID 19814731)
- Genistein inhibits the reaction [[alanyl-tyrosyl-prolyl-glycyl-lysyl-phenylalanine results in increased platelet aggregation] which results in increased secretion of Serotonin], in Blood (PMID 19814731)
- Genistein inhibits the reaction [F2 protein results in increased platelet aggregation], in Blood (PMID 19814731)
- Genistein inhibits the reaction [[F2 protein results in increased platelet aggregation] which results in increased secretion of Serotonin], in Blood (PMID 19814731)
- Genistein inhibits the reaction [TFLLRNPNDK-NH2 results in increased platelet aggregation], in Blood (PMID 19814731)
- Genistein inhibits the reaction [[TFLLRNPNDK-NH2 results in increased platelet aggregation] which results in increased secretion of Serotonin], in Blood (PMID 19814731)
- Genistein results in increased positive regulation of alkaline phosphatase activity, in Dental Pulp, Cells, Cultured (PMID 24102669)
- anacardic acid inhibits the reaction [Genistein promotes the reaction [trichostatin A results in increased positive regulation of apoptotic process]], in Lung, Cell Line, Tumor (PMID 26768552)
- Arsenic Trioxide promotes the reaction [Genistein results in increased positive regulation of apoptotic process], in Myeloid Progenitor Cells, Cell Line, Tumor (PMID 25144547)
- [Genistein co-treated with sulforaphane] results in increased positive regulation of apoptotic process, in Mammary Glands, Human, Cell Line, Tumor (PMID 29899271)
- Genistein promotes the reaction [Arsenic Trioxide results in increased positive regulation of apoptotic process], in Myeloid Progenitor Cells, Cell Line, Tumor (PMID 25144547)
- Genistein promotes the reaction [trichostatin A results in increased positive regulation of apoptotic process], in Lung, Cell Line, Tumor (PMID 26768552)
- Genistein results in increased positive regulation of apoptotic process, in Myeloid Progenitor Cells, Cell Line, Tumor (PMID 25144547)
- TP53 protein promotes the reaction [Genistein promotes the reaction [trichostatin A results in increased positive regulation of apoptotic process]], in Lung, Cell Line, Tumor (PMID 26768552)
- Genistein promotes the reaction [Arsenic Trioxide results in increased positive regulation of autophagosome assembly], in Myeloid Progenitor Cells, Cell Line, Tumor (PMID 25144547)
- Genistein results in increased positive regulation of autophagosome assembly, in Myeloid Progenitor Cells, Cell Line, Tumor (PMID 25144547)
- [Genistein co-treated with Oxygen deficiency] affects positive regulation of cell death, in MCF-7 Cells (PMID 23452621)
- Genistein promotes the reaction [Glyphosate results in increased positive regulation of cell population proliferation], in Breast, Cell Line, Tumor (PMID 23756170)
- Genistein promotes the reaction [trichostatin A results in decreased positive regulation of cell population proliferation], in Lung, Cell Line, Tumor (PMID 26768552)
- Genistein results in increased positive regulation of cell population proliferation, in Breast, Cell Line, Tumor (PMID 25661160)
- Genistein results in increased positive regulation of cell population proliferation, in Mammary Glands, Human, Cell Line, Tumor (PMID 28396216)
- Genistein results in increased positive regulation of cell population proliferation, in MCF-7 Cells (PMID 35307500)
- TP53 protein promotes the reaction [Genistein promotes the reaction [trichostatin A results in decreased positive regulation of cell population proliferation]], in Lung, Cell Line, Tumor (PMID 26768552)
- [[Genistein binds to THRB protein] promotes the reaction [NCOA1 protein binds to THRB protein]] which results in increased positive regulation of DNA-binding transcription factor activity, in Cell Line (PMID 29688519)
- Genistein inhibits the reaction [EGF protein results in increased positive regulation of DNA-binding transcription factor activity], in Jurkat Cells (PMID 22387535)
- Genistein promotes the reaction [Triiodothyronine results in increased positive regulation of DNA-binding transcription factor activity], in Cell Line (PMID 29688519)
- Genistein results in decreased positive regulation of glucose import, in MCF-7 Cells (PMID 25719685)
- [Genistein results in decreased positive regulation of glucose import] which results in decreased uptake of Deoxyglucose, in MCF-7 Cells (PMID 25719685)
- anacardic acid inhibits the reaction [Genistein promotes the reaction [trichostatin A results in increased positive regulation of histone H4 acetylation]], in Lung, Cell Line, Tumor (PMID 26768552)
- Genistein promotes the reaction [trichostatin A results in increased positive regulation of histone H4 acetylation], in Lung, Cell Line, Tumor (PMID 26768552)
- Genistein results in increased positive regulation of histone H4 acetylation, in Lung, Cell Line, Tumor (PMID 26768552)
- Genistein inhibits the reaction [Oxygen deficiency affects positive regulation of I-kappaB phosphorylation], in MCF-7 Cells (PMID 23452621)
- [Genistein co-treated with ESR1 protein] results in increased positive regulation of intracellular estrogen receptor signaling pathway, in Bone and Bones, Cell Line, Tumor (PMID 25661160)
- [Genistein co-treated with ESR2 protein] results in increased positive regulation of intracellular estrogen receptor signaling pathway, in Bone and Bones, Cell Line, Tumor (PMID 25661160)
- Genistein promotes the reaction [Glyphosate results in increased positive regulation of intracellular estrogen receptor signaling pathway], in Breast, Cell Line, Tumor (PMID 23756170)
- Genistein results in increased positive regulation of intracellular estrogen receptor signaling pathway, in Breast, Cell Line, Tumor (PMID 23756170)
- Genistein results in increased positive regulation of intracellular estrogen receptor signaling pathway, in Ovary, Cell Line, Tumor (PMID 26139245)
- Genistein results in increased positive regulation of intracellular estrogen receptor signaling pathway, in Mammary Glands, Human, Cell Line, Tumor (PMID 28396216)
- Arsenic Trioxide promotes the reaction [Genistein results in decreased positive regulation of mitochondrial membrane potential], in Myeloid Progenitor Cells, Cell Line, Tumor (PMID 25144547)
- Genistein promotes the reaction [Arsenic Trioxide results in decreased positive regulation of mitochondrial membrane potential], in Myeloid Progenitor Cells, Cell Line, Tumor (PMID 25144547)
- Genistein results in decreased positive regulation of mitochondrial membrane potential, in Myeloid Progenitor Cells, Cell Line, Tumor (PMID 25144547)
- Genistein results in increased positive regulation of mitotic cell cycle, in MCF-7 Cells (PMID 35307500)
- [Genistein results in increased activity of ESR1 protein] promotes the reaction [NGF protein results in increased positive regulation of neuron projection development], in PC12 Cells (PMID 28396216)
- Genistein inhibits the reaction [Oxygen deficiency affects positive regulation of NIK/NF-kappaB signaling], in MCF-7 Cells (PMID 23452621)
- Genistein inhibits the reaction [CXCL8 protein results in increased positive regulation of peptidyl-tyrosine autophosphorylation], in Jurkat Cells (PMID 22387535)
- Genistein inhibits the reaction [[CXCL8 protein results in increased positive regulation of peptidyl-tyrosine autophosphorylation] which results in increased phosphorylation of LCK protein], in Jurkat Cells (PMID 22387535)
- Genistein inhibits the reaction [malondialdehyde-low density lipoprotein, human results in increased positive regulation of protein export from nucleus], in Human Umbilical Vein Endothelial Cells, Cells, Cultured (PMID 28688900)
- Genistein inhibits the reaction [tetrachlorobenzoquinone results in increased positive regulation of protein export from nucleus], in Hep G2 Cells (PMID 27393035)
- Genistein inhibits the reaction [[tetrachlorobenzoquinone results in increased positive regulation of protein export from nucleus] which affects the localization of BACH1 protein], in Hep G2 Cells (PMID 27393035)
- MIR34A mRNA inhibits the reaction [Genistein inhibits the reaction [malondialdehyde-low density lipoprotein, human results in increased positive regulation of protein export from nucleus]], in Human Umbilical Vein Endothelial Cells, Cells, Cultured (PMID 28688900)
- SIRT1 protein promotes the reaction [Genistein inhibits the reaction [malondialdehyde-low density lipoprotein, human results in increased positive regulation of protein export from nucleus]], in Human Umbilical Vein Endothelial Cells, Cells, Cultured (PMID 28688900)
- Arsenic Trioxide promotes the reaction [Genistein results in increased positive regulation of reactive oxygen species biosynthetic process], in Myeloid Progenitor Cells, Cell Line, Tumor (PMID 25144547)
- Genistein inhibits the reaction [malondialdehyde-low density lipoprotein, human results in increased positive regulation of reactive oxygen species biosynthetic process], in Human Umbilical Vein Endothelial Cells, Cells, Cultured (PMID 28688900)
- Genistein promotes the reaction [Arsenic Trioxide results in increased positive regulation of reactive oxygen species biosynthetic process], in Myeloid Progenitor Cells, Cell Line, Tumor (PMID 25144547)
- Genistein results in increased positive regulation of reactive oxygen species biosynthetic process, in Myeloid Progenitor Cells, Cell Line, Tumor (PMID 25144547)
- MIR34A mRNA inhibits the reaction [Genistein inhibits the reaction [malondialdehyde-low density lipoprotein, human results in increased positive regulation of reactive oxygen species biosynthetic process]], in Human Umbilical Vein Endothelial Cells, Cells, Cultured (PMID 28688900)
- SIRT1 protein promotes the reaction [Genistein inhibits the reaction [malondialdehyde-low density lipoprotein, human results in increased positive regulation of reactive oxygen species biosynthetic process]], in Human Umbilical Vein Endothelial Cells, Cells, Cultured (PMID 28688900)
- Arsenic Trioxide promotes the reaction [Genistein results in decreased positive regulation of superoxide dismutase activity], in Myeloid Progenitor Cells, Cell Line, Tumor (PMID 25144547)
- Genistein promotes the reaction [Arsenic Trioxide results in decreased positive regulation of superoxide dismutase activity], in Myeloid Progenitor Cells, Cell Line, Tumor (PMID 25144547)
- Genistein results in decreased positive regulation of superoxide dismutase activity, in Myeloid Progenitor Cells, Cell Line, Tumor (PMID 25144547)
- Genistein results in decreased protein kinase activity, in Skin, Cell Line, Tumor (PMID 10556937)
- dorsomorphin inhibits the reaction [Genistein results in decreased reactive oxygen species biosynthetic process], in Prostate, Cell Line, Tumor (PMID 20673057)
- Genistein inhibits the reaction [anthophyllite results in increased reactive oxygen species biosynthetic process], in Leukocytes (PMID 11896666)
- Genistein results in decreased reactive oxygen species biosynthetic process, in Prostate, Cell Line, Tumor (PMID 20673057)
- Genistein affects regulation of intracellular estrogen receptor signaling pathway, in MCF-7 Cells (PMID 26865669)
- [Genistein co-treated with ASRGL1 protein] affects regulation of mitochondrial membrane potential, in HL-60 Cells (PMID 33347704)
- Genistein affects regulation of mitotic cell cycle, in Uterus, Cell Line, Tumor (PMID 22228119)
- Genistein affects regulation of transforming growth factor beta receptor signaling pathway, in Uterus, Cell Line, Tumor (PMID 22228119)
- Genistein inhibits the reaction [alanyl-tyrosyl-prolyl-glycyl-lysyl-phenylalanine results in increased release of sequestered calcium ion into cytosol], in Blood Platelets (PMID 19814731)
- Genistein inhibits the reaction [TFLLRNPNDK-NH2 results in increased release of sequestered calcium ion into cytosol], in Blood Platelets (PMID 19814731)
- Acetylcysteine inhibits the reaction [[Fluorouracil co-treated with Genistein] results in increased response to oxidative stress], in HT29 Cells (PMID 15896711)
- [Fluorouracil co-treated with Genistein] results in increased response to oxidative stress, in HT29 Cells (PMID 15896711)
- Genistein results in decreased RNA polymerase binding, in MCF-7 Cells (PMID 30684530)
- [Genistein results in decreased RNA polymerase binding] which binds to COMT promoter, in MCF-7 Cells (PMID 30684530)
- sulforaphane inhibits the reaction [[Genistein results in decreased RNA polymerase binding] which binds to COMT promoter], in MCF-7 Cells (PMID 30684530)
- Genistein inhibits the reaction [cystathionine ketimine promotes the reaction [[N-Formylmethionine Leucyl-Phenylalanine results in increased superoxide anion generation] which results in increased abundance of Superoxides]], in Neutrophils (PMID 10708546)
- Genistein inhibits the reaction [N-acetyl-S-(3-oxo-3-carboxy-n-propyl)cysteine promotes the reaction [[N-Formylmethionine Leucyl-Phenylalanine results in increased superoxide anion generation] which results in increased abundance of Superoxides]], in Neutrophils (PMID 10708546, 9437538)
- Genistein results in decreased thyroid hormone transport, in Madin Darby Canine Kidney Cells (PMID 28119167)
- Genistein affects the reaction [ERBB2 protein affects the reaction [[sodium arsenite results in increased abundance of Arsenic] which affects wound healing, spreading of cells]], in Urothelium, Epithelial Cells, Cell Line, Transformed (PMID 33396024)
- Genistein affects the reaction [[sodium arsenite results in increased abundance of Arsenic] which affects wound healing, spreading of cells], in Urothelium, Epithelial Cells, Cell Line, Transformed (PMID 33396024)
- [Genistein co-treated with Lapatinib] affects the reaction [[sodium arsenite results in increased abundance of Arsenic] which affects wound healing, spreading of cells], in Urothelium, Epithelial Cells, Cell Line, Transformed (PMID 33396024)
- [[Aroclors co-treated with Glutathione co-treated with Uridine Diphosphate Glucuronic Acid co-treated with Phosphoadenosine Phosphosulfate] results in increased xenobiotic metabolic process] inhibits the reaction [Genistein binds to and results in increased activity of ESR1 protein], in Bone and Bones, Cell Line, Tumor (PMID 29162470)
